Reaction: hydrogencarbonate (MNXM1094693) [side 1] + (5Z,8Z,11Z,14Z)-eicosatetraenoate (MNXM1107770) [side 2] + Glutathionyl-leuc4 (MNXM162246) [side 1] = hydrogencarbonate (MNXM1094693) [side 2] + (5Z,8Z,11Z,14Z)-eicosatetraenoate (MNXM1107770) [side 1] + Glutathionyl-leuc4 (MNXM162246) [side 2]
Mass and charge balanced. Transport between compartments.
Compounds:
- hydrogencarbonate (MNXM1094693; chebi:17544), CHO3, charge -1, SMILES [H]OC(=O)[O-]
- (5Z,8Z,11Z,14Z)-eicosatetraenoate (MNXM1107770; chebi:32395), C20H31O2, charge -1, SMILES CCCCC/C=C\C/C=C\C/C=C\C/C=C\CCCC(=O)[O-]
- Glutathionyl-leuc4 (MNXM162246; biggM:HC02199)

The same reaction in each source database:
- BiGG: Bicarbonate [extracellular] + Arachidonic acid [cytosol] + Glutathionyl-leuc4 [extracellular] = Bicarbonate [cytosol] + Arachidonic acid [extracellular] + Glutathionyl-leuc4 [cytosol]

Names: Resistance-Nodulation-Cell Division (RND)
EC numbers: 2.A.60.1.5
Source identifiers: BiGG r2218
MetaNetX MNXR106115
